(R,R)-butanediol biosynthesis

Source: MetaCyc pathway diagram

Identifier: PWY-5951

Processes:
1. (R)-acetoin + H+ + NADH <=> (R,R)-2,3-butanediol + NAD+
   catalysed by: YAL060W; (R-acetoin forming)-(R,R)-2,3-butanediol dehydrogenase
